Salb-GEM: TETRAHYDROBIOPTERIN METABOLISM
Organism: Streptomyces albus J1074
3 reactions and 1 gene.
The model file names no subsystems; reactions are grouped by the subsystem or pathway that their identifiers have in BiGG, VMH, KEGG or MetaCyc, so a group may be only a fragment of its pathway.

1. GTP cyclohydrolase I (r0120), EC 3.5.4.16
   GTP + H2O <=> Formamidopyrimidine nucleoside triphosphate  (cytoplasm)
   Genes: XNR_3431
   Note: Included by getModelFromHomology

2. GTP cyclohydrolase I (r0777), EC 3.5.4.16
   2,5-Diaminopyrimidine nucleoside triphosphate <=> 2,5-Diamino-6-(5'-triphosphoryl-3',4'-trihydroxy-2'-oxopentyl)- amino-4-oxopyrimidine  (cytoplasm)
   Genes: XNR_3431
   Note: Included by getModelFromHomology

3. GTP cyclohydrolase I (r0708), EC 3.5.4.16
   2,5-Diamino-6-(5'-triphosphoryl-3',4'-trihydroxy-2'-oxopentyl)- amino-4-oxopyrimidine => 2-Amino-4-hydroxy-6-(erythro-1,2,3-trihydroxypropyl)dihydropteridine triphosphate + H2O + H+  (cytoplasm)
   Genes: XNR_3431
   Note: Included by getModelFromHomology